MetaCyc pathway: polymethylated quercetin glucoside biosynthesis II-quercetagetin series (Chrysosplenium)

16 reactions in ModelSEED biochemistry, ordered through shared intermediates.

1. rxn40561 | unnamed reaction | O2 + 2-Oxoglutarate + 3,7-Di-O-methylquercetin => CO2 + Succinate + H+ + 3',4',5,6-Tetrahydroxy-3,7-dimethoxyflavone | EC 1.14.11.-
2. rxn03105 | S-Adenosyl-L-methionine:3',4',5,6-tetrahydroxy-3,7-dimethoxyflavone 6-O-methyltransferase | S-Adenosyl-L-methionine + 3',4',5,6-Tetrahydroxy-3,7-dimethoxyflavone <=> S-Adenosyl-homocysteine + 3',4',5-Trihydroxy-3,6,7-trimethoxyflavone | EC 2.1.1.84
3. rxn45475 | 3,5,7-trimethylquercetagetin 4'-methyltransferase | S-Adenosyl-L-methionine + 3',4',5-Trihydroxy-3,6,7-trimethoxyflavone <=> S-Adenosyl-homocysteine + 2 H+ + 3,6,7,4'-tetramethylquercetagetin
4. rxn42045 | 3,6,7,4'-methylquercetagetin 2'-monooxygenase | NADPH + O2 + H+ + 3,6,7,4'-tetramethylquercetagetin => H2O + NADP + 2'-hydroxy 3,6,7,4'-tetramethylquercetagetin
5. rxn42367 | 2'-hydroxy 3,6,7,4'-methylquercetagetin 3'-O-glucosyltransferase | UDP-glucose + 2'-hydroxy 3,6,7,4'-tetramethylquercetagetin => UDP + H+ + 2'-hydroxy 3,6,7,4'-tetramethylquercetagetin 3'-O-beta-D-glucoside | dG'0 -18.4 +/- 0.5 kcal/mol (eQuilibrator)
6. rxn44690 | 2'-hydroxy 3,6,7,4'-methylquercetagetin 3'-O-glucoside 2'-methyltransferase | S-Adenosyl-L-methionine + 2'-hydroxy 3,6,7,4'-tetramethylquercetagetin 3'-O-beta-D-glucoside <=> S-Adenosyl-homocysteine + H+ + 3,6,7,2',4'-pentamethylquercetagetin 3'-O-beta-D-glucoside
7. rxn25854 | RXN-9815.c | S-Adenosyl-L-methionine + 3',4',5,6-Tetrahydroxy-3,7-dimethoxyflavone <=> S-Adenosyl-homocysteine + H+ + Chrysosplenol C
8. rxn25855 | RXN-9817.c | S-Adenosyl-L-methionine + Chrysosplenol C <=> S-Adenosyl-homocysteine + H+ + Chrysosplenetin
9. rxn42985 | unnamed reaction | UDP-glucose + 3,6,7,2',4'-pentamethylquercetagetin => UDP + H+ + 3,6,7,2',4'-pentamethylquercetagetin 3'-O-beta-D-glucoside | dG'0 -18.4 +/- 0.5 kcal/mol (eQuilibrator)
10. rxn43826 | unnamed reaction | UDP-glucose + Oxyayanin B <=> UDP + H+ + 3,7,4'-trimethylquercetagetin 3'-O-beta-D-glucoside | dG'0 -18.4 +/- 0.5 kcal/mol (eQuilibrator)
11. rxn44435 | 3,6,7,4'-tetramethylquercetin 3'-methyltransferase | S-Adenosyl-L-methionine + 3,6,7,4'-tetramethylquercetagetin <=> S-Adenosyl-homocysteine + H+ + 3,6,7,3',4'-pentamethylquercetagetin
12. rxn45285 | 2'-hydroxy 3,6,7,4'-tetramethylquercetagetin 2'-O-methyltransferases | S-Adenosyl-L-methionine + 2'-hydroxy 3,6,7,4'-tetramethylquercetagetin <=> S-Adenosyl-homocysteine + H+ + 3,6,7,2',4'-pentamethylquercetagetin
13. rxn45340 | 6-hydroxy 3,7,4'-methylquercetagetin 6-methyltransferase | S-Adenosyl-L-methionine + Oxyayanin B <=> S-Adenosyl-homocysteine + H+ + 3,6,7,4'-tetramethylquercetagetin
14. rxn48440 | unnamed reaction | UDP-glucose + 3,6,7,4'-tetramethylquercetagetin => UDP + H+ + 3,6,7,4'-tetramethylquercetagetin 3'-O-beta-D-glucoside | dG'0 -18.4 +/- 0.5 kcal/mol (eQuilibrator)
15. rxn46902 | 3,7-dimethylquercetagetin 4'-methyltransferase | S-Adenosyl-L-methionine + 3',4',5,6-Tetrahydroxy-3,7-dimethoxyflavone <=> S-Adenosyl-homocysteine + H+ + Oxyayanin B
16. rxn48346 | 2'-hydroxy 3,6,7,4'-methylquercetagetin 3'-methyltransferase | S-Adenosyl-L-methionine + 2'-hydroxy 3,6,7,4'-tetramethylquercetagetin <=> S-Adenosyl-homocysteine + H+ + 2'-hydroxy 3,6,7,3',4'-pentamethylquercetagetin

Classes: Flavonol Biosynthesis; Flavonoid Biosynthesis; Phenylpropanoid Derivative Biosynthesis; Secondary Metabolite Biosynthesis

Contained in: superpathway of polymethylated quercetin/quercetagetin glucoside biosynthesis (Chrysosplenium)